Organism: Homo sapiens
Category: Metabolite Pathway / Disease

Summary:
Gamma-cystathionase deficiency, also called cystathionase deficiency, is an autosomal recessive metabolic disorder caused by a defective cystathionine gamma-lyase. Cystathionine gamma-lyase catalyzes the conversion of L-Serine and homocysteine into L-Cystathionine which is the substrate of cystathionine gamma-lyase. This disorder is characterized by a large accumulation of L-Cystathionine in the cell. Symptoms of the disorder include mental deficiency and seizure. Since there is currently no cure forGamma-cystathionase deficiency, treatment involves managing the disorder's symptoms.

Proteins:
Cystathionine beta-synthase (CBS, P35520); Cystathionine gamma-lyase (CTH, P32929)

Metabolites:
2-Ketobutyric acid; Ammonia; Homocysteine; L-Cystathionine; L-Cysteine; L-Serine; Water

Reactions:
1. Homocysteine + L-Serine => Water + L-Cystathionine; enzyme: Cystathionine beta-synthase (CBS); EC 4.2.1.22; in Cytoplasm
2. Water + L-Cystathionine => 2-Ketobutyric acid + L-Cysteine + Ammonia; enzyme: Cystathionine gamma-lyase (CTH); EC 4.4.1.1; in Cytoplasm

Linked pathways:
Methionine Metabolism (SMP0000033) via Homocysteine; Threonine and 2-Oxobutanoate Degradation (SMP0000452) via 2-Ketobutyric acid; Glycine and Serine Metabolism (SMP0000004) via L-Serine; Betaine Metabolism (SMP0000123) via Homocysteine; Cysteine Metabolism (SMP0000013) via L-Cysteine; Taurine and Hypotaurine Metabolism (SMP0000021) via L-Cysteine; Pantothenate and CoA Biosynthesis (SMP0000027) via L-Cysteine

References:
PMID 417288, PMID 15539209, PMID 3309559, PMID 15189131, PMID 9790750, PMID 10338090, PMID 7903580, PMID 12574942, PMID 1339280, PMID 14702039

Pathway: gamma-Cystathionase Deficiency (CTH) (SMP0000514, PW000490)